igfbp1a (ZFIN:ZDB-GENE-021231-1)
Organism: Danio rerio
Type: Gene Ontology causal activity model

Annotated activities:
- igfbp1a has insulin-like growth factor I binding [direct assay: PMID 18769480]
- igfbp1a has insulin-like growth factor II binding [direct assay: PMID 18769480]
- igfbp1a acts causally upstream of or within regeneration [mutant phenotype: PMID 27516442]
- igfbp1a acts causally upstream of or within response to hypoxia [mutant phenotype: PMID 15644436]
- igfbp1a acts causally upstream of or within negative regulation of cell population proliferation [direct assay: PMID 15644436]
Other statements:
- igfbp1a (located in cytoplasm) [direct assay: PMID 21558420]